MNXR163733: acyl-[acyl-carrier protein]:phosphate acyltransferase

Reaction: an acyl phosphate + Acyl-carrier protein = Acyl-[acyl-carrier protein] + phosphate
Not balanced or not checked.
Compounds:
- an acyl phosphate (MNXM1999; chebi:59918), CO5P*, charge -2, SMILES [*]C(=O)OP(=O)([O-])[O-]
- Acyl-carrier protein (MNXM740694; keggC:C00229), H4S*, charge 0, SMILES [H]S[*]([H])([H])[H]
- Acyl-[acyl-carrier protein] (MNXM729094; keggC:C00173), C3H4OS*2, charge 0, SMILES [*]CCC(=O)S[*]
- phosphate (MNXM9; chebi:43474), HO4P, charge -2, SMILES [H]OP(=O)([O-])[O-]
EC numbers: 2.3.1.274 (phosphate acyltransferase)

The same reaction in each source database:
- KEGG R12240 (acyl-[acyl-carrier protein]:phosphate acyltransferase): Acyl-[acyl-carrier protein] + Orthophosphate <=> Acyl phosphate + Acyl-carrier protein
